MNXR117897: D-ornithyl-Nepsilon-L-lysine synthase

Reaction: D-ornithine (MNXM1148) + L-lysine (MNXM1364268) + ATP (MNXM3) = H(+) (MNXM1) + ADP (MNXM40333) + N6-(D-ornithyl)-L-lysine (MNXM98204) + phosphate (MNXM9)
Mass and charge balanced.
Compounds:
- D-ornithine (MNXM1148; chebi:57668), C5H13N2O2, charge 1, SMILES [NH3+]CCC[C@@H]([NH3+])C(=O)[O-]
- L-lysine (MNXM1364268; chebi:32551), C6H15N2O2, charge 1, SMILES [NH3+]CCCC[C@H]([NH3+])C(=O)[O-]
- ATP (MNXM3; chebi:30616), C10H12N5O13P3, charge -4, SMILES NC1=NC=NC2=C1N=CN2[C@@H]1O[C@H](COP(=O)([O-])OP(=O)([O-])OP(=O)([O-])[O-])[C@@H](O)[C@H]1O
- H(+) (MNXM1; mnx:PROTON), H, charge 1, SMILES [H+]
- ADP (MNXM40333; chebi:456216), C10H12N5O10P2, charge -3, SMILES NC1=NC=NC2=C1N=CN2[C@@H]1O[C@H](COP(=O)([O-])OP(=O)([O-])[O-])[C@@H](O)[C@H]1O
- N6-(D-ornithyl)-L-lysine (MNXM98204; metacycM:CPD-14097), C11H26N4O3, charge 2, SMILES [NH3+]CCC[C@@H]([NH3+])C(=O)NCCCC[C@H]([NH3+])C(=O)[O-]
- phosphate (MNXM9; chebi:43474), HO4P, charge -2, SMILES [H]OP(=O)([O-])[O-]
EC numbers: 6.3.2.59 (3-methyl-D-ornithine--L-lysine ligase)

The same reaction in each source database:
- MetaCyc RXN-13083: D-ornithine + L-lysine + ATP => N6-(D-ornithyl)-L-lysine + ADP + phosphate + H+
- ModelSEED rxn23369 (D-ornithyl-Nepsilon-L-lysine synthase; RXN-13083.c): ATP + L-Lysine + D-Ornithine = ADP + Phosphate + H+ + D-ornithyl-Nepsilon-L-lysine
